Relations between molecules in a Homo sapiens pathway from HumanCyc.
These relations were computed from reaction records, so a cited paper may support only one of the underlying steps.

Each of 2-trans,6-trans,10-trans-geranylgeranyl diphosphate(3-), menadiol is consumed under control of UBIAD1 [PMID 20953171].
menadione is used to produce menadiol.
Each of 2-trans,6-trans,10-trans-geranylgeranyl diphosphate(3-), menadiol is used to produce menaquinol-4.
2-methyl-3-(3,7,11,15-tetramethylhexadec-2-enyl)naphthalene-1,4-dione is used to produce menadione, phytol.
UBIAD1 controls production of menaquinol-4 [PMID 20953171].
2-trans,6-trans,10-trans-geranylgeranyl diphosphate(3-) reacts with menadiol.

Genes (1): UBIAD1
Small molecules (6): 2-methyl-3-(3,7,11,15-tetramethylhexadec-2-enyl)naphthalene-1,4-dione; 2-trans,6-trans,10-trans-geranylgeranyl diphosphate(3-); menadiol; menadione; menaquinol-4; phytol

Pathway: menaquinol-4 biosynthesis II